2-amino-4-[(1-carboxy-2-{[cyano(1H-indol-3-yl)methyl]sulfanyl}ethyl)carbamoyl]butanoic acid (cpd23505) in ModelSEED biochemistry

formula C15H16N4O3S, charge 0, mass 404.0; SMILES N#CC(SC[C@H]([NH3+])C(=O)NCC(=O)[O-])c1c[nH]c2ccccc12; InChIKey KRSCQOPJLNSQDL-AMGKYWFPSA-N

Synonyms: (L-cysteinylglycin-S-yl)(1H-indol-3-yl)acetonitrile; 2-(glycyl-L-cystein-S-yl)-2-(1H-indol-3-yl)acetonitrile; GlyCys(IAN); IAN-gamma-glutamylcysteine conjugate; IAN-gamma-glycylcysteine conjugate; L-Cys(IAN)-Gly zwitterion; gammaGluCys(IAN); indole-3-acetonitrile-gamma-glutamylcysteine conjugate

MetaCyc CPD-12635; ChEBI 136832

Formed in:
- H2O + 2-amino-4-({1-[(carboxymethyl)carbamoyl]-2-{[cyano(1H-indol-3-yl)methyl]sulfanyl}ethyl}carbamoyl)butanoic acid <=> L-Glutamate + 2-amino-4-[(1-carboxy-2-{[cyano(1H-indol-3-yl)methyl]sulfanyl}ethyl)carbamoyl]butanoic acid (rxn45964)
Consumed in:
- Glycine + 2-amino-4-[(1-carboxy-2-{[cyano(1H-indol-3-yl)methyl]sulfanyl}ethyl)carbamoyl]butanoic acid => H2O + 2-amino-4-({1-[(carboxymethyl)carbamoyl]-2-{[cyano(1H-indol-3-yl)methyl]sulfanyl}ethyl}carbamoyl)butanoic acid (rxn22034)
- H2O + 2-amino-4-[(1-carboxy-2-{[cyano(1H-indol-3-yl)methyl]sulfanyl}ethyl)carbamoyl]butanoic acid => L-Glutamate + 2-amino-3-{[cyano(1H-indol-3-yl)methyl]sulfanyl}propanoic acid (rxn22035)
- H2O + 2-amino-4-[(1-carboxy-2-{[cyano(1H-indol-3-yl)methyl]sulfanyl}ethyl)carbamoyl]butanoic acid <=> Glycine + 2-amino-3-{[cyano(1H-indol-3-yl)methyl]sulfanyl}propanoic acid (rxn43604)